Reaction: L-methionine S-oxide (MNXM1364200) + Reduced benzyl viologen (MNXM168986) = Oxidized benzyl viologen (MNXM168745) + L-methionine (MNXM738804) + H2O (WATER)
Not balanced or not checked.
Compounds:
- L-methionine S-oxide (MNXM1364200; chebi:17016), C5H11NO3S, charge 0, SMILES CS(=O)CC[C@H](N)C(=O)O
- Reduced benzyl viologen (MNXM168986; sabiorkM:28718)
- Oxidized benzyl viologen (MNXM168745; sabiorkM:28719)
- L-methionine (MNXM738804; chebi:57844), C5H11NO2S, charge 0, SMILES CSCC[C@H]([NH3+])C(=O)[O-]
- H2O (WATER; mnx:WATER), H2O, charge 0, SMILES [H]O[H]

The same reaction in each source database:
- SABIO-RK: L-Methionine S-oxide + Reduced benzyl viologen = H2O + L-Methionine + Oxidized benzyl viologen

Names: L-methionine (S)-S-oxide reductase
EC numbers: 1.8.4.13 (L-methionine (S)-S-oxide reductase)
Source identifiers: SABIO-RK 14200
MetaNetX MNXR172099
